Ribosomal RNA large subunit methyltransferase E (gene RLME, UniProt Q0BT08, HMDBP12065); also called 23S rRNA Um2552 methyltransferase, rRNA (uridine-2'-O-)-methyltransferase

Organism: Granulibacter bethesdensis CGDNIH1
EC: 2.1.1.166
Specific function: Specifically methylates the uridine in position 2552 of 23S rRNA at the 2'-O position of the ribose in the fully assembled 50S ribosomal subunit.
Domains: FtsJ (PF01728)

Associated metabolites:
2'-O-Methyluridine

Gene Ontology:
Cellular component: cytoplasm
Molecular function: rRNA (uridine-2'-O-)-methyltransferase activity

References:
PMID 17827295